Receptor: Itga3
Organism: Mus musculus
Protein name: Integrin alpha-3

Ligands in cell-cell communication lists:
1. Fn1 (Fibronectin): listed by Cain 2020, CellTalkDB, ConnectomeDB2025, NicheNet v1, OmniPath ligrecextra, Skelly 2018; inferred from the human pair; stimulation; PMID 9733622, 26318455
2. Reln (Reelin): listed by Cain 2020, CellTalkDB, ConnectomeDB2025, NicheNet v1, OmniPath ligrecextra, Skelly 2018; stimulation; PMID 10939329
3. Adam9 (Disintegrin and metalloproteinase domain-containing protein 9): listed by Cain 2020, ConnectomeDB2025, LIANA mouse consensus, NicheNet v1, Skelly 2018; inferred from the human pair; predicted; PMID 15361064
4. Calr (Calreticulin): listed by Cain 2020, LIANA mouse consensus, NicheNet v1, OmniPath ligrecextra, Skelly 2018; predicted; PMID 11327697, 1911778, 8006073
5. Lamb1 (Laminin subunit beta-1): listed by Cain 2020, ConnectomeDB2025, NicheNet v1, OmniPath ligrecextra, Skelly 2018; inferred from the human pair; predicted; stimulation; PMID 9624186, 32196115, 15677332, 10842354
6. Lamc2 (Laminin subunit gamma-2): listed by Cain 2020, CellTalkDB, ConnectomeDB2025, NicheNet v1, Skelly 2018; inferred from the human pair; PMID 10842354, 16413178, 9624186
7. Nid1 (Nidogen-1): listed by Cain 2020, ConnectomeDB2025, LIANA mouse consensus, OmniPath ligrecextra, Skelly 2018; inferred from the human pair; PMID 1527019, 32196115
8. Thbs1 (Thrombospondin-1): listed by Cain 2020, CellTalkDB, ConnectomeDB2025, NicheNet v1, Skelly 2018; inferred from the human pair; predicted; PMID 10446179, 10196234
9. Lama1 (Laminin subunit alpha-1): listed by Cain 2020, NicheNet v1, OmniPath ligrecextra, Skelly 2018; stimulation; PMID 32196115
10. Lama4 (Laminin subunit alpha-4): listed by Cain 2020, ConnectomeDB2025, OmniPath ligrecextra, Skelly 2018; inferred from the human pair; stimulation; PMID 12454288, 32196115
11. Lama5 (Laminin subunit alpha-5): listed by Cain 2020, ConnectomeDB2025, OmniPath ligrecextra, Skelly 2018; inferred from the human pair; stimulation; PMID 16413178, 9624186, 32196115, 10842354, 15677332
12. Lamb3 (Laminin subunit beta-3): listed by Cain 2020, ConnectomeDB2025, OmniPath ligrecextra, Skelly 2018; inferred from the human pair; stimulation; PMID 16413178, 2032285, 32196115
13. Lamc3 (Laminin subunit gamma-3): listed by Cain 2020, NicheNet v1, OmniPath ligrecextra, Skelly 2018; stimulation; PMID 32196115
14. Plau (Urokinase-type plasminogen activator): listed by Cain 2020, LIANA mouse consensus, OmniPath ligrecextra, Skelly 2018; PMID 32196115
15. Timp2 (Metalloproteinase inhibitor 2): listed by Cain 2020, ConnectomeDB2025, LIANA mouse consensus, Skelly 2018; inferred from the human pair; PMID 12887919, 16326706
16. Vtn (Vitronectin): listed by Cain 2020, LIANA mouse consensus, OmniPath ligrecextra, Skelly 2018; stimulation; PMID 32196115
17. Dusp18 (Dual specificity protein phosphatase 18): listed by Cain 2020, NicheNet v1, OmniPath ligrecextra; stimulation; PMID 15677332, 10842354
18. Lama2 (Laminin subunit alpha-2): listed by Cain 2020, OmniPath ligrecextra, Skelly 2018; stimulation; PMID 32196115
19. Lamc1 (Laminin subunit gamma-1): listed by Cain 2020, ConnectomeDB2025, Skelly 2018; inferred from the human pair; PMID 9624186
20. Lgals8 (Galectin-8): listed by CellTalkDB, ConnectomeDB2025, LIANA mouse consensus; inferred from the human pair; PMID 10852818
21. Col18a1 (Collagen alpha-1(XVIII) chain): listed by LIANA mouse consensus, NicheNet v1; predicted
22. Lamb2 (Laminin subunit beta-2): listed by NicheNet v1, OmniPath ligrecextra; predicted; stimulation; PMID 32196115
23. Col1a1 (Collagen alpha-1(I) chain): listed by NicheNet v1
24. Col2a1 (Collagen alpha-1(II) chain): listed by NicheNet v1
25. Col4a3 (Collagen alpha-3(IV) chain): listed by OmniPath ligrecextra; PMID 32196115
26. Comp (Cartilage oligomeric matrix protein): listed by NicheNet v1
27. Cspg4 (Chondroitin sulfate proteoglycan 4): listed by ConnectomeDB2025; inferred from the human pair; PMID 15181153
28. D3Z556: listed by OmniPath ligrecextra; PMID 32196115
29. F8VQJ3: listed by OmniPath ligrecextra; stimulation; PMID 32196115, 9624186
30. G5E874: listed by OmniPath ligrecextra; stimulation; PMID 10842354, 16413178
31. Itgb1 (Integrin beta-1): listed by NicheNet v1; predicted
32. Lama3 (Laminin subunit alpha-3): listed by ConnectomeDB2025; PMID 16413178, 16571677, 23236172
33. Lgals3 (Galectin-3): listed by CellTalkDB; PMID 28893801
34. Q6PI17: listed by OmniPath ligrecextra; PMID 12887919, 16326706
35. Q80YQ1: listed by OmniPath ligrecextra; stimulation; PMID 10196234